Text mining of the figure suggests these Homo sapiens genes: DESI2, DESI1, PLP1, PTHLH, PRDX5, PDXP, SMOC1, ATP8A2, LRP1, PMAIP1, CSE1L, CTNND1, BCAR1, TMX2-CTNND1

Caption: Pathways of H2S synthesis in plants. Endogenous synthesis of H2S in plant cells is mainly dependent on the root uptake of sulfate, cysteine, and carbonyl sulfide (COS). Abbreviations: APS, 5′-adenyl sulfate; APR, APS REDUCTASE; SiR, sulfite reductase; L-CDes, L-cysteine dehydrogenase; D-CDes, D-cysteine dehydrogenase; DES1, a member of the O-acetylserine sulfhydryl cleavage enzyme (OASTL) family; PLP, 5′-pyridoxal phosphate; β-CAS, β-cyanoalanine synthetase; CA, carbonic anhydrase; NTAs, acid-derived N-thiocarboxylic anhydrides. Dotted arrows indicate possible new pathways for the production of H2S
Paper: Hydrogen Sulfide in the Oxidative Stress Response of Plants: Crosstalk with Reactive Oxygen Species. Zhiya Liu, et al. Int J Mol Sci. 2024 Feb;25(3). PMC10856001, F2
Pathway figure: Pathways of H2S synthesis in plants
